Target: Kir3.2
Class: voltage-gated ion channel
Family: Inwardly rectifying potassium channels (KIR)
Genes: human KCNJ6; mouse Kcnj6; rat Kcnj6

Ligands:
1. Endogenous: Na+ (activator, agonist; pEC50 1.6; human; PMID 10085101)
2. Endogenous: PIP2 (activator, agonist; pKd 6.3; unknown; PMID 9486652)
3. Approved drug: amitriptyline (channel blocker, antagonist; pIC50 4.0; mouse; PMID 15150531)
4. Approved drug: clomipramine (channel blocker, antagonist; pIC50 4.4; mouse; PMID 15150531)
5. Approved drug: desipramine (channel blocker, antagonist; pIC50 4.4; mouse; Data obtained using Kir3.1/3.2 heteromer; PMID 15150531)
6. Approved drug: imipramine (channel blocker, antagonist; pIC50 4.3; mouse; PMID 15150531)
7. Approved drug: maprotiline (channel blocker, antagonist; pIC50 4.0; mouse; PMID 15150531)
8. Approved drug: nortriptyline (channel blocker, antagonist; pIC50 3.9; mouse; PMID 15150531)
9. Approved drug: bupivacaine (gating inhibitor, antagonist; pIC50 4.0-4.2; PMID 11353868)
10. Approved drug: clozapine (gating inhibitor, antagonist; pEC50 3.8; mouse; PMID 10780978)
11. Approved drug: fluoxetine (gating inhibitor, antagonist; pIC50 4.1-4.8; mouse; PMID 12684268)
12. Approved drug: haloperidol (gating inhibitor, antagonist; pEC50 4.1; mouse; PMID 10780978)
13. Approved drug: halothane (gating inhibitor, antagonist; pIC50 4.2; PMID 11455015)
14. Approved drug: pimozide (gating inhibitor, antagonist; pEC50 5.5; mouse; Data obtained using Kir3.1/3.2 heteromer; PMID 10780978)
15. Approved drug: thioridazine (gating inhibitor, antagonist; pEC50 4.2; mouse; PMID 10780978)
16. Approved drug: verapamil (gating inhibitor, antagonist; pIC50 3.9; mouse; PMID 8630252)
17. ethanol (activator, agonist; PMID 10570485, 10570486, 19561601)
18. QX-314 (channel blocker, antagonist; pIC50 3.7; mouse; PMID 8630252)
19. F3 (gating inhibitor, antagonist; pIC50 4.1; PMID 11465552)
20. SCH-23390 (gating inhibitor, antagonist; pIC50 4.1-5.1; human; PMID 12065762)
21. dizocilpine (gating inhibitor, antagonist; pIC50 3.7; mouse; PMID 8630252)